# zinc finger Ran-binding domain-containing protein 2
KEGG ortholog K26076
Symbol: ZRANB2

## Functional classification
- KEGG Orthology (KO) > Brite Hierarchies > Protein families: genetic information processing > Spliceosome
- Spliceosome > Other splicing related proteins > Spliceosome associated proteins (SAPs) > SR-related proteins

## Genes in model organisms
- Homo sapiens (human): ZRANB2
- Mus musculus (house mouse): Zranb2
- Drosophila melanogaster (fruit fly): CG3732
- Rattus norvegicus (rat): Zranb2
- Danio rerio (zebrafish): zranb2

## Cross-references
- GO: 0001530

## References
- Nakano M et al. Identification, characterization and mapping of the human ZIS (zinc-finger, splicing) gene. Gene 225:59-65 (1998) PMID:9931435
